OR51B5 (olfactory receptor, family 51, subfamily B, member 5)
Signalling relations curated in SPIKE. Organism: Homo sapiens.

Member of: Olfactory receptors-F51 (family)